Herrgård2008_MetabolicNetwork_Yeast (BioModels MODEL0072364382): Phospholipid Metabolism
Organism: Saccharomyces cerevisiae
4 reactions.

1. 5-diphosphoinositol-1,2,3,4,6-pentakisphosphate diphosphohydrolase (1044), EC 3.6.1.52
   H2O + 5-Diphosphoinositol pentakisphosphate <-> H+ + myo-Inositol hexakisphosphate + Phosphate  (cytoplasm)
   Evidence: PMID 10419486

2. 5-diphosphoinositol-1,2,3,4,6-pentakisphosphate synthase (1045), EC 2.7.4.21
   ATP + myo-Inositol hexakisphosphate <-> ADP + 5-Diphosphoinositol pentakisphosphate  (cytoplasm)
   Evidence: PMID 11956213

3. diphosphoinositol-1,3,4,6-tetrakisphosphate diphosphohydrolase (1046), EC 3.6.1.52
   H2O + Diphosphoinositol tetrakisphosphate <-> H+ + 1D-myo-Inositol 1,3,4,5,6-pentakisphosphate + Phosphate  (cytoplasm)
   Evidence: PMID 10419486

4. diphosphoinositol-1,3,4,6-tetrakisphosphate synthase (1047), EC 2.7.4.21
   ATP + 1D-myo-Inositol 1,3,4,5,6-pentakisphosphate <-> ADP + Diphosphoinositol tetrakisphosphate  (cytoplasm)
   Evidence: PMID 11956213